beta-D-Glucose 1-phosphate (cpd00501) in ModelSEED biochemistry

formula C6H11O9P, charge -2, mass 259.0; SMILES O=P([O-])([O-])O[C@@H]1O[C@H](CO)[C@@H](O)[C@H](O)[C@H]1O; InChIKey HXXFSFRBOHSIMQ-DVKNGEFBSA-L

Synonyms: 1-O-phosphonato-beta-D-glucopyranose; beta-D-glucopyranose 1-phosphate; beta-D-glucose 1-phosphate dianion

KEGG C00663; MetaCyc CPD-448; ChEBI 57684; BiGG g1p_B

Formed in:
- Phosphate + Maltose <=> D-Glucose + beta-D-Glucose 1-phosphate (rxn01132, EC 2.4.1.8)
- Phosphate + TRHL <=> D-Glucose + beta-D-Glucose 1-phosphate (rxn01966, EC 2.4.1.64)
- Phosphate + Trehalose 6-phosphate <=> D-glucose-6-phosphate + beta-D-Glucose 1-phosphate (rxn04020, EC 2.4.1.216)
- Phosphate + 2-alpha-D-Glucosyl-D-glucose <=> D-Glucose + beta-D-Glucose 1-phosphate (rxn05025, EC 2.4.1.230)
- Phosphate => D-Glucose + beta-D-Glucose 1-phosphate (rxn07015, EC 2.4.1.64, 2.4.1.8)
- Phosphate => D-glucose-6-phosphate + beta-D-Glucose 1-phosphate (rxn07018, EC 2.4.1.216)
- Phosphate + Maltose <=> beta-D-Glucose 1-phosphate + alpha-D-Glucose (rxn15222, EC 2.4.1.8)
- Phosphate + TRHL <=> beta-D-Glucose + beta-D-Glucose 1-phosphate (rxn15359, EC 2.4.1.64)
- Phosphate + TRHL <=> beta-D-Glucose 1-phosphate + alpha-D-Glucose (rxn15360, EC 2.4.1.64)
- Phosphate + Trehalose 6-phosphate <=> beta-D-Glucose 1-phosphate + alpha-D-Glucose 6-phosphate (rxn15550, EC 2.4.1.216)
- Phosphate + Trehalose 6-phosphate <=> beta-D-Glucose 1-phosphate + beta-D-Glucose 6-phosphate (rxn15551, EC 2.4.1.216)
- Phosphate + 2-alpha-D-Glucosyl-D-glucose <=> beta-D-Glucose + beta-D-Glucose 1-phosphate (rxn15664, EC 2.4.1.230)
- Phosphate + 2-alpha-D-Glucosyl-D-glucose <=> beta-D-Glucose 1-phosphate + alpha-D-Glucose (rxn15665, EC 2.4.1.230)
- Phosphate + Nigerose <=> D-Glucose + beta-D-Glucose 1-phosphate (rxn16781, EC 2.4.1.279)
- Phosphate + Nigerose <=> beta-D-Glucose + beta-D-Glucose 1-phosphate (rxn16782, EC 2.4.1.279)
- Phosphate + Nigerose <=> beta-D-Glucose 1-phosphate + alpha-D-Glucose (rxn16783, EC 2.4.1.279)
- Phosphate + Maltose <=> beta-D-Glucose + beta-D-Glucose 1-phosphate (rxn20166, EC 2.4.1.8)
- Glucose-1-phosphate <=> beta-D-Glucose 1-phosphate (rxn20993)
- Phosphate + Nigerose <=> beta-D-Glucose 1-phosphate + D-Glucose (rxn23275, EC 2.4.1.279)
- Phosphate + 3-O-alpha-D-glucopyranosyl-L-rhamnopyranose <=> L-Rhamnose + beta-D-Glucose 1-phosphate (rxn23363, EC 2.4.1.-, 2.4.1.282)
- Phosphate + 2-(alpha-D-glucopyranosyl)glycerol <=> Glycerol + beta-D-Glucose 1-phosphate (rxn41375, EC 2.4.1.332)
- Phosphate + 2-O-alpha-D-glucosyl trehalose <=> beta-D-Glucose 1-phosphate + TRHL (rxn43770, EC 2.4.1.230)
- Phosphate => beta-D-Glucose 1-phosphate (rxn45109, EC 2.4.1.334)
- Phosphate + [(1->3)-alpha-D-glucosyl](n) <=> beta-D-Glucose 1-phosphate + [(1->3)-alpha-D-glucosyl](n-1) (rxn48747)
Consumed in:
- beta-D-Glucose 1-phosphate <=> beta-D-Glucose 6-phosphate (rxn01967, EC 5.4.2.6)
- beta-D-Glucose 1-phosphate + Phosphorylated-beta-phosphoglucomutase <=> H+ + beta-glucose-1,6-diphosphate + Protein-L-Aspartates (rxn42589)